Reaction: 2 H2O + 3,5-Dibromo-4-hydroxybenzonitrile <-> NH3 + 3,5-Dibromo-4-hydroxybenzoate (SABIO-RK)
Pathways: Fluorobenzoate degradation; Microbial metabolism in diverse environments
KEGG Reaction: R04349